Reaction: 2-Hydroxymuconic semialdehyde + CO2 = 3-Carboxy-2-hydroxymuconate semialdehyde + H(+)
Mass and charge balanced.
Compounds:
- 2-Hydroxymuconic semialdehyde (MNXM1370982; seedM:cpd00518), C6H5O4, charge -1, SMILES O=CCC=CC(=O)C(=O)[O-]
- CO2 (MNXM13; chebi:16526), CO2, charge 0, SMILES O=C=O
- 3-Carboxy-2-hydroxymuconate semialdehyde (MNXM1371578; seedM:cpd02732), C7H4O6, charge -2, SMILES O=CCC=C(C(=O)[O-])C(=O)C(=O)[O-]
- H(+) (MNXM1; mnx:PROTON), H, charge 1, SMILES [H+]

The same reaction in each source database:
- ModelSEED: CO2 + 2-Hydroxymuconic semialdehyde = H+ + 3-Carboxy-2-hydroxymuconate semialdehyde

Names: R02763; 2-hydroxy-3-carboxy-muconic semialdehyde decarboxylase

Source identifiers: ModelSEED rxn01994
MetaNetX MNXR197849
